Palmitoyllipoteichoic acid (n=24), linked, glucose substituted (cpd15755) in ModelSEED biochemistry

formula C263H472O255P24, charge -24, mass 8452.0

Formed in:
- 24 UDP-glucose + Palmitoyllipoteichoic acid (n=24), linked, unsubstituted <=> 24 UDP + 24 H+ + Palmitoyllipoteichoic acid (n=24), linked, glucose substituted (rxn10298, EC 2.4.1.52)
Consumed in:
- 0.004866 Palmitoyllipoteichoic acid (n=24), linked, unsubstituted + 0.001122 Myristoyllipoteichoic acid (n=24), linked, unsubstituted + 0.001761 Stearoyllipoteichoic acid (n=24), linked, unsubstituted + 0.003687 Isoheptadecanoyllipoteichoic acid (n=24), linked, unsubstituted + 0.008667 Anteisoheptadecanoyllipoteichoic acid (n=24), linked, unsubstituted + 0.0005365 Isotetradecanoyllipoteichoic acid (n=24), linked, unsubstituted + 0.009356 Isopentadecanoyllipoteichoic acid (n=24), linked, unsubstituted + 0.01585 Anteisopentadecanoyllipoteichoic acid (n=24), linked, unsubstituted + 0.002264 Isohexadecanoyllipoteichoic acid (n=24), linked, unsubstituted + 0.002269 Palmitoyllipoteichoic acid (n=24), linked, glucose substituted + 0.0005201 Myristoyllipoteichoic acid (n=24), linked, glucose substituted + 0.0008257 Stearoyllipoteichoic acid (n=24), linked, glucose substituted + 0.001724 Isoheptadecanoyllipoteichoic acid (n=24), linked, glucose substituted + 0.004053 Anteisoheptadecanoyllipoteichoic acid (n=24), linked, glucose substituted + 0.0002488 Isotetradecanoyllipoteichoic acid (n=24), linked, glucose substituted + 0.00435 Isopentadecanoyllipoteichoic acid (n=24), linked, glucose substituted + 0.00737 Anteisopentadecanoyllipoteichoic acid (n=24), linked, glucose substituted + 0.001056 Isohexadecanoyllipoteichoic acid (n=24), linked, glucose substituted + 0.002032 Palmitoyllipoteichoic acid (n=24), linked, N-acetyl-D-glucosamine + 0.0004655 Myristoyllipoteichoic acid (n=24), linked, N-acetyl-D-glucosamine + 0.0007401 Stearoyllipoteichoic acid (n=24), linked, N-acetyl-D-glucosamine + 0.001545 Isoheptadecanoyllipoteichoic acid (n=24), linked, N-acetyl-D-glucosamine + 0.003631 Anteisoheptadecanoyllipoteichoic acid (n=24), linked, N-acetyl-D-glucosamine + 0.0002227 Isotetradecanoyllipoteichoic acid (n=24), linked, N-acetyl-D-glucosamine + 0.003895 Isopentadecanoyllipoteichoic acid (n=24), linked, N-acetyl-D-glucosamine + 0.006599 Anteisopentadecanoyllipoteichoic acid (n=24), linked, N-acetyl-D-glucosamine + 0.0009457 Isohexadecanoyllipoteichoic acid (n=24), linked, N-acetyl-D-glucosamine + 0.006441 Palmitoyllipoteichoic acid (n=24), linked, D-alanine substituted + 0.00148 Myristoyllipoteichoic acid (n=24), linked, D-alanine substituted + 0.002339 Stearoyllipoteichoic acid (n=24), linked, D-alanine substituted + 0.004889 Isoheptadecanoyllipoteichoic acid (n=24), linked, D-alanine substituted + 0.01149 Anteisoheptadecanoyllipoteichoic acid (n=24), linked, D-alanine substituted + 0.0007078 Isotetradecanoyllipoteichoic acid (n=24), linked, D-alanine substituted + 0.01236 Isopentadecanoyllipoteichoic acid (n=24), linked, D-alanine substituted + 0.02094 Anteisopentadecanoyllipoteichoic acid (n=24), linked, D-alanine substituted + 0.002997 Isohexadecanoyllipoteichoic acid (n=24), linked, D-alanine substituted <=> Lipoteichoic acid content (rxn10200)
- 3.94e-05 Palmitoyllipoteichoic acid (n=24), linked, glucose substituted + 3.97e-05 Myristoyllipoteichoic acid (n=24), linked, glucose substituted + 3.92e-05 Stearoyllipoteichoic acid (n=24), linked, glucose substituted <=> Unbranched, glucose lipoteichoic acid (rxn12474)